A KEGG organism pathway
Organism: Homo sapiens (human) (Eukaryotes > Animals > Mammals > Primates)

Interactions and regulation
Key: -> activation, -| inhibition, => induced expression, =| repressed expression, --- binding, -+- dissociation, ..> indirect effect, -/- lost interaction, ... state change.
CGA/TSHB -> TSHR
TSHR -> GNAS; GNAQ
GNAQ -> PLCB1 group (PLCB1, PLCB2, PLCB3, PLCB4)
PLCB1 group -> Diacylglycerol; D-myo-Inositol 1,4,5-trisphosphate
D-myo-Inositol 1,4,5-trisphosphate -> ITPR1/ITPR2/ITPR3
Diacylglycerol -> PRKCA/PRKCB/PRKCG
PRKCA/PRKCB/PRKCG -> TTF1; TTF2; PAX8; CREB3 group (CREB3, CREB1, ATF2, ATF6B, CREB3L4, ATF4, CREB3L2, CREB3L3, CREB3L1, CREB5)
CREB3 group => TG
PAX8 => TG
TTF2 => TG
TTF1 => TG
GNAS -> ADCY1 group (ADCY1, ADCY2, ADCY3, ADCY5, ADCY6, ADCY7, ADCY8, ADCY9, ADCY4)
ADCY1 group -> 3',5'-Cyclic AMP
3',5'-Cyclic AMP -> PRKACA/PRKACB/PRKACG
PRKACA/PRKACB/PRKACG -> TTF1; TTF2; PAX8; CREB3 group
ASGR1/ASGR2 --- TG
DUOXA2 -> DUOX2/DUOX1
3-Iodo-L-tyrosine --- TG
3,5-Diiodo-L-tyrosine --- TG
Triiodothyronine --- TG
Thyroxine --- TG
LRP2 --- TG

Genes
CREB3 (10488): cAMP responsive element binding protein 3 [K09048]
ADCY1 (107): adenylate cyclase 1 [K08041; EC 4.6.1.1]
ADCY2 (108): adenylate cyclase 2 [K08042; EC 4.6.1.1]
CGA (1081): glycoprotein hormones, alpha polypeptide [K08522]
ADCY3 (109): adenylate cyclase 3 [K08043; EC 4.6.1.1]
ADCY5 (111): adenylate cyclase 5 [K08045; EC 4.6.1.1]
ADCY6 (112): adenylate cyclase 6 [K08046; EC 4.6.1.1]
ADCY7 (113): adenylate cyclase 7 [K08047; EC 4.6.1.1]
ADCY8 (114): adenylate cyclase 8 [K08048; EC 4.6.1.1]
ADCY9 (115): adenylate cyclase 9 [K08049; EC 4.6.1.1]
CREB1 (1385): cAMP responsive element binding protein 1 [K05870]
ATF2 (1386): activating transcription factor 2 [K04450]
ATF6B (1388): activating transcription factor 6 beta [K09049]
CREB3L4 (148327): cAMP responsive element binding protein 3 like 4 [K09048]
ADCY4 (196883): adenylate cyclase 4 [K08044; EC 4.6.1.1]
ALB (213): albumin [K16141]
FOXE3 (2301): forkhead box E3 [K09398]
FOXE1 (2304): forkhead box E1 [K09398]
PLCB1 (23236): phospholipase C beta 1 [K05858; EC 3.1.4.11]
ATP1B4 (23439): ATPase Na+/K+ transporting family member beta 4 [K01540]
GPX6 (257202): glutathione peroxidase 6 [K00432; EC 1.11.1.9]
GNAQ (2776): G protein subunit alpha q [K04634]
GNAS (2778): GNAS complex locus [K04632]
GPX1 (2876): glutathione peroxidase 1 [K00432; EC 1.11.1.9]
GPX2 (2877): glutathione peroxidase 2 [K00432; EC 1.11.1.9]
GPX3 (2878): glutathione peroxidase 3 [K00432; EC 1.11.1.9]
GPX5 (2880): glutathione peroxidase 5 [K00432; EC 1.11.1.9]
GPX7 (2882): glutathione peroxidase 7 [K00432; EC 1.11.1.9]
GSR (2936): glutathione-disulfide reductase [K00383; EC 1.8.1.7]
HSPA5 (3309): heat shock protein family A (Hsp70) member 5 [K09490; EC 5.6.1.10]
ITPR1 (3708): inositol 1,4,5-trisphosphate receptor type 1 [K04958]
ITPR2 (3709): inositol 1,4,5-trisphosphate receptor type 2 [K04959]
ITPR3 (3710): inositol 1,4,5-trisphosphate receptor type 3 [K04960]
IYD (389434): iodotyrosine deiodinase [K17231; EC 1.21.1.1]
LRP2 (4036): LDL receptor related protein 2 [K06233]
DUOXA2 (405753): dual oxidase maturation factor 2 [K17232]
ASGR1 (432): asialoglycoprotein receptor 1 [K10063]
ASGR2 (433): asialoglycoprotein receptor 2 [K10064]
ATF4 (468): activating transcription factor 4 [K04374]
ATP1A1 (476): ATPase Na+/K+ transporting subunit alpha 1 [K01539; EC 7.2.2.13]
ATP1A2 (477): ATPase Na+/K+ transporting subunit alpha 2 [K01539; EC 7.2.2.13]
ATP1A3 (478): ATPase Na+/K+ transporting subunit alpha 3 [K01539; EC 7.2.2.13]
ATP1A4 (480): ATPase Na+/K+ transporting subunit alpha 4 [K01539; EC 7.2.2.13]
ATP1B1 (481): ATPase Na+/K+ transporting subunit beta 1 [K01540]
ATP1B2 (482): ATPase Na+/K+ transporting subunit beta 2 [K01540]
ATP1B3 (483): ATPase Na+/K+ transporting subunit beta 3 [K01540]
FXYD2 (486): FXYD domain containing ion transport regulator 2 [K01538]
GPX8 (493869): glutathione peroxidase 8 (putative) [K00432; EC 1.11.1.9]
DUOX2 (50506): dual oxidase 2 [K13411; EC 1.6.3.1, 1.11.1.-]
SLC26A4 (5172): solute carrier family 26 member 4 [K14702]
PLCB2 (5330): phospholipase C beta 2 [K05858; EC 3.1.4.11]
PLCB3 (5331): phospholipase C beta 3 [K05858; EC 3.1.4.11]
PLCB4 (5332): phospholipase C beta 4 [K05858; EC 3.1.4.11]
DUOX1 (53905): dual oxidase 1 [K13411; EC 1.6.3.1, 1.11.1.-]
PRKACA (5566): protein kinase cAMP-activated catalytic subunit alpha [K04345; EC 2.7.11.11]
PRKACB (5567): protein kinase cAMP-activated catalytic subunit beta [K04345; EC 2.7.11.11]
PRKACG (5568): protein kinase cAMP-activated catalytic subunit gamma [K04345; EC 2.7.11.11]
PRKCA (5578): protein kinase C alpha [K02677; EC 2.7.11.13]
PRKCB (5579): protein kinase C beta [K02677, K19662; EC 2.7.11.13, 2.7.11.13]
PRKCG (5582): protein kinase C gamma [K02677, K19663; EC 2.7.11.13, 2.7.11.13]
CREB3L2 (64764): cAMP responsive element binding protein 3 like 2 [K09048]
SLC5A5 (6528): solute carrier family 5 member 5 [K14385]
SERPINA7 (6906): serpin family A member 7 [K20734]
TG (7038): thyroglobulin [K10809]
NKX2-1 (7080): NK2 homeobox 1 [K09342]
TPO (7173): thyroid peroxidase [K00431; EC 1.11.1.8]
HSP90B1 (7184): heat shock protein 90 beta family member 1 [K09487]
TSHB (7252): thyroid stimulating hormone subunit beta [K05251]
TSHR (7253): thyroid stimulating hormone receptor [K04249]
TTR (7276): transthyretin [K20731]
PAX8 (7849): paired box 8 [K09293]
CANX (821): calnexin [K08054]
CREB3L3 (84699): cAMP responsive element binding protein 3 like 3 [K09048]
CREB3L1 (90993): cAMP responsive element binding protein 3 like 1 [K09048]
CREB5 (9586): cAMP responsive element binding protein 5 [K09047]
PDIA4 (9601): protein disulfide isomerase family A member 4 [K09582; EC 5.3.4.1]

Compounds on the reference map, across all species
H2O; NADPH; NADP+; Oxygen; Hydrogen peroxide; Glutathione; Calcium cation; D-Glucose 6-phosphate; D-Ribose 5-phosphate; Glutathione disulfide; Diacylglycerol; D-Xylulose 5-phosphate; Potassium cation; 3',5'-Cyclic AMP; Iodide; 3,5-Diiodo-L-tyrosine; D-myo-Inositol 1,4,5-trisphosphate; Sodium cation; Thyroxine; Triiodothyronine; 3-Iodo-L-tyrosine

The pathway described above: Thyroid hormone synthesis - Homo sapiens (human)
KEGG pathway hsa04918
Class: Organismal Systems > Endocrine system

Thyroid hormones triiodothyronine (T3) and thyroxine (T4) are essential for normal development, growth and metabolic homeostasis in all vertebrates, and synthesized in the thyroid gland. The functional unit of the thyroid gland is the follicle, delimited by a monolayer of thyrocytes. Polarized thyrocytes surround the follicular lumen; with their basal and apical surfaces facing the bloodstream and the lumen, respectively. To synthesize thyroid hormones, thyrocytes take up iodide at their basal side and concentrate it into the lumen. They also secrete in this lumen the specialized protein thyroglobulin (TG) which serves as a store for the hormones. In the follicular lumen oxidation of iodine, iodination of tyrosines (MIT, 3-monoiodotyrosine; DIT, 3,5-diiodotyrosine) and coupling of iodotyrosines takes place on tyrosine residues in TG, resulting in T3 and T4 synthesis. Iodinated TG is resorbed through the apical membrane and degraded to form T3/T4 in lysosomes; the T3/T4 is then secreted through the basal membrane.

Network elements
TSH-TG signaling pathway (N00782): TSHB -> TSHR -> GNAS -> ADCY -> cAMP -> PKA -> (TTF1,TTF2,PAX8,CREB) => TG
Transport of iodide (N00786): Iodide(blood) -- (SLC5A5,SLC26A4) -> Iodide
Deiodination of MIT and DIT (N00791): (MIT,DIT) -- IYD -> Iodide
TSH-DUOX2-TG signaling pathway (N00793): TSHB -> TSHR -> GNAQ -> PLCB -> (Ca2+,DAG) -> PKC -> DUOX2 -> H2O2 -> TG
DUOX2-generated H2O2 production (N00795): DUOXA2 -> DUOX2 -> H2O2
Iodide organification/coupling reactions (N00803): TG+(Iodide+Tyr) -- TPO -> TG+(MIT,DIT) -- TPO -> TG+(T3,T4)

Drugs
Methimazole (USP); Propylthiouracil (JP18/USP/INN); Methylthiouracil (INN); Benzylthiouracil; Carbimazole (INN); Tafamidis (JAN/USAN/INN); Tafamidis meglumine (JAN/USAN); Patisiran sodium (JAN); Patisiran (USAN/INN); Vutrisiran sodium (JAN); Vutrisiran (USAN/INN); Acoramidis (USAN); Acoramidis hydrochloride (JAN/USAN); Eplontersen sodium (JAN/USAN); Tarperprumig (USAN/INN); Coramitug (USAN/INN)

Related pathways
Tyrosine metabolism; Glutathione metabolism; Calcium signaling pathway; Lysosome; Peroxisome; Tight junction

References
Ahad F and Ganie SA. Iodine, Iodine metabolism and Iodine deficiency disorders revisited. Indian J Endocrinol Metab 14:13-7 (2010)
Gillam MP and Kopp P. Genetic defects in thyroid hormone synthesis. Curr Opin Pediatr 13:364-72 (2001) doi:10.1097/00008480-200108000-00014
Rokita SE et al. Efficient use and recycling of the micronutrient iodide in mammals. Biochimie 92:1227-35 (2010) doi:10.1016/j.biochi.2010.02.013
Massart C et al. Cell biology of H2O2 generation in the thyroid: investigation of the control of dual oxidases (DUOX) activity in intact ex vivo thyroid tissue and cell lines. Mol Cell Endocrinol 343:32-44 (2011) doi:10.1016/j.mce.2011.05.047
Bizhanova A and Kopp P. Minireview: The sodium-iodide symporter NIS and pendrin in iodide homeostasis of the thyroid. Endocrinology 150:1084-90 (2009) doi:10.1210/en.2008-1437
Fong P. Thyroid iodide efflux: a team effort? J Physiol 589:5929-39 (2011) doi:10.1113/jphysiol.2011.218594
Song Y et al. Roles of hydrogen peroxide in thyroid physiology and disease. J Clin Endocrinol Metab 92:3764-73 (2007) doi:10.1210/jc.2007-0660
Kohn LD et al. Effects of thyroglobulin and pendrin on iodide flux through the thyrocyte. Trends Endocrinol Metab 12:10-6 (2001) doi:10.1016/S1043-2760(00)00337-4
Marino M and McCluskey RT. Role of thyroglobulin endocytic pathways in the control of thyroid hormone release. Am J Physiol Cell Physiol 279:C1295-306 (2000) doi:10.1152/ajpcell.2000.279.5.C1295
Rivolta CM and Targovnik HM. Molecular advances in thyroglobulin disorders. Clin Chim Acta 374:8-24 (2006) doi:10.1016/j.cca.2006.05.043
De La Vieja A et al. Molecular analysis of the sodium/iodide symporter: impact on thyroid and extrathyroid pathophysiology. Physiol Rev 80:1083-105 (2000) doi:10.1152/physrev.2000.80.3.1083
Ohye H and Sugawara M. Dual oxidase, hydrogen peroxide and thyroid diseases. Exp Biol Med (Maywood) 235:424-33 (2010) doi:10.1258/ebm.2009.009241
Targovnik HM et al. Genetics and phenomics of hypothyroidism and goiter due to thyroglobulin mutations. Mol Cell Endocrinol 322:44-55 (2010) doi:10.1016/j.mce.2010.01.009
Grasberger H. Defects of thyroidal hydrogen peroxide generation in congenital hypothyroidism. Mol Cell Endocrinol 322:99-106 (2010) doi:10.1016/j.mce.2010.01.029
Arvan P et al. Intracellular protein transport to the thyrocyte plasma membrane: potential implications for thyroid physiology. Thyroid 7:89-105 (1997) PMID:9086577
Vono-Toniolo J and Kopp P. Thyroglobulin gene mutations and other genetic defects associated with congenital hypothyroidism. Arq Bras Endocrinol Metabol 48:70-82 (2004) doi:10.1590/S0004-27302004000100009
Vitale G et al. Oxidative stress and the ageing endocrine system. Nat Rev Endocrinol 9:228-40 (2013) doi:10.1038/nrendo.2013.29
Calebiro D et al. Imaging of persistent cAMP signaling by internalized G protein-coupled receptors. J Mol Endocrinol 45:1-8 (2010) doi:10.1677/JME-10-0014
Newman CM et al. Amiodarone and the thyroid: a practical guide to the management of thyroid dysfunction induced by amiodarone therapy. Heart 79:121-7 (1998) PMID:9538302
